Malonyl-CoA biosynthesis in Staphylococcus aureus (strain MSSA476)

Class: Lipid metabolism

Sub-pathway: malonyl-CoA from acetyl-CoA
Step 1 of 1: Acetyl-coenzyme A carboxylase carboxyl transferase subunit alpha, gene accA (SAS1627), UniProt Q6G8M7, EC 2.1.3.15
  N(6)-carboxybiotinyl-L-lysyl-[protein] + acetyl-CoA = N(6)-biotinyl-L-lysyl-[protein] + malonyl-CoA [RHEA:54728]
  Location: Cytoplasm
  Evidence for the pathway: by sequence model
Step 1 of 1: Acetyl-coenzyme A carboxylase carboxyl transferase subunit beta, gene accD (SAS1628), UniProt Q6G8M6, EC 2.1.3.15
  N(6)-carboxybiotinyl-L-lysyl-[protein] + acetyl-CoA = N(6)-biotinyl-L-lysyl-[protein] + malonyl-CoA [RHEA:54728]
  Cofactors: Zn(2+)
  Location: Cytoplasm
  Evidence for the pathway: by sequence model
